Category: Endosome
Organism: Homo sapiens
Source: TopDB, membrane

Members (12):
HLA-DOA, HLA-DOB, MFSD8, MRC1, SLC9A6, SNX1, STEAP1, STEAP2, STEAP3, TLR8, TM9SF2, TMEM175